Reaction: L-methionine [side 1] + L-arginine [side 2] = L-methionine [side 2] + L-arginine [side 1]
Mass and charge balanced. Transport between compartments.
Compounds:
- L-methionine (MNXM738804; chebi:57844), C5H11NO2S, charge 0, SMILES CSCC[C@H]([NH3+])C(=O)[O-]
- L-arginine (MNXM739527; chebi:32682), C6H15N4O2, charge 1, SMILES NC(=[NH2+])NCCC[C@H]([NH3+])C(=O)[O-]

The same reaction in each source database:
- BiGG: L-Arginine [cytosol] + L-Methionine [extracellular] = L-Methionine [cytosol] + L-Arginine [extracellular]
- VMH: L-arginine [extracellular] + L-methionine [cytosol] => L-arginine [cytosol] + L-methionine [extracellular]

Names: Amino Acid-Polyamine-Organocation (APC)
EC numbers: 2.A.3.8.15
Source identifiers: BiGG r2012, VMH r2012
MetaNetX MNXR105923
